MNXR185967: (R)-2-haloacid dehalogenase

Reaction: R-2-Haloacids (MNXM681038) + H2O (WATER) = S-2-Hydroxyacids1 (MNXM681242) + Halide (MNXM727919)
Not balanced or not checked.
EC numbers: 3.8.1.9 ((R)-2-haloacid dehalogenase)

The same reaction in each source database:
- ModelSEED rxn44851: H2O + R-2-Haloacids = H+ + Halide + S-2-Hydroxyacids1
